Organism: Homo sapiens

Complexes listed under this subunit:
- [this subunit] x3 [PDB; PDB:6qbf, PDB:2fh2, PDB:6jco, PDB:6q9z, PDB:4s10, PDB:6jeh, PDB:5o2z, PDB:6lje]

Subunit: GSN